Organism: Lactococcus lactis subsp. cremoris (strain SK11)

Sub-pathway: L-seryl-tRNA(Sec) from L-serine and tRNA(Sec)
Step 1 of 1: Serine--tRNA ligase, gene serS (LACR_1870), UniProt Q02XG6, EC 6.1.1.11
  tRNA(Ser) + L-serine + ATP = L-seryl-tRNA(Ser) + AMP + diphosphate + H(+) [RHEA:12292]
  tRNA(Sec) + L-serine + ATP = L-seryl-tRNA(Sec) + AMP + diphosphate + H(+) [RHEA:42580]
  Location: Cytoplasm
  Evidence for the pathway: by sequence model

Pathway: selenocysteinyl-tRNA(Sec) biosynthesis (aminoacyl-trna biosynthesis) in Lactococcus lactis subsp. cremoris (strain SK11).
